1-deoxy-D-xylulose 5-phosphate biosynthesis in Bacillus mycoides (strain KBAB4) (Bacillus weihenstephanensis)

Class: Metabolic intermediate biosynthesis

Sub-pathway: 1-deoxy-D-xylulose 5-phosphate from D-glyceraldehyde 3-phosphate and pyruvate
Step 1 of 1: 1-deoxy-D-xylulose-5-phosphate synthase, gene dxs (BcerKBAB4_4029), UniProt A9VGD1, EC 2.2.1.7
  D-glyceraldehyde 3-phosphate + pyruvate + H(+) = 1-deoxy-D-xylulose 5-phosphate + CO2 [RHEA:12605]
  Cofactors: Mg(2+), thiamine diphosphate
  Evidence for the pathway: by sequence model
